# NT5C
Organism: Homo sapiens
Identifier: Q8TCD5
Protein name: 5'(3')-deoxyribonucleotidase, cytosolic type

Regulation collected from pathway and interaction resources:
- Small molecules without a cited paper, each acts on NT5C: 60750 [CancerDrugsDB]
- Binding partners, no direction known: NT5C [HINT, HPRD, HuRI, IntAct; PMID 24531480, 2833155, 31515488, 32296183]

Intercellular roles and location: intracellular, receptor